Regulon: PdxR regulon
Species: Roseburia intestinalis L1-82
Database: RegPrecise 3
Biological process: Pyridoxine biosynthesis
Effector: Pyridoxal-5-phosphate
Regulator family: GntR/MocR
Regulator locus tag: ROSINTL182_03113
Regulog: PdxR - Clostridia-3
Regulator type: Transcription factor
Size: 3 genes in 1 operons
Method: comparative genomics reconstruction; positions are relative to the first gene's start codon

Regulated operons:
- ROSINTL182_03667-pdxS-pdxT. Site: AACTGGCAT-(15)-AACTGGATG-(8)-CATCCAGTT at -7 (score 11.9). Genes: ROSINTL182_03667: hypothetical protein; pdxS (ROSINTL182_03666): Pyridoxine biosynthesis glutamine amidotransferase, synthase subunit (EC 2.4.2.-); pdxT (ROSINTL182_03665): Pyridoxine biosynthesis glutamine amidotransferase, glutaminase subunit (EC 2.4.2.-).
